Organism: Nitrosospira multiformis (strain ATCC 25196 / NCIMB 11849 / C 71)

Member: Beta-ketoacyl-[acyl-carrier-protein] synthase III, gene fabH (Nmul_A1072), UniProt Q2YA46, EC 2.3.1.180
  malonyl-[ACP] + acetyl-CoA + H(+) = 3-oxobutanoyl-[ACP] + CO2 + CoA [RHEA:12080]
  Location: Cytoplasm
  Evidence for the pathway: by sequence model

Pathway: fatty acid biosynthesis (lipid metabolism) in Nitrosospira multiformis (strain ATCC 25196 / NCIMB 11849 / C 71).
